prostaglandin G1 (cpd37408) in ModelSEED biochemistry

formula C20H33O6, charge -1; SMILES CCCCC[C@@H](/C=C/[C@@H]1[C@@H](CCCCCCC(=O)[O-])[C@@H]2C[C@H]1OO2)OO; InChIKey QXCRWNZYEVOQMB-CDIPTNKSSA-M

Synonyms: 7-{(1R,4S,5R,6R)-6-[(1E,3S)-3-hydroperoxyoct-1-en-1-yl]-2,3-dioxabicyclo[2.2.1]heptan-5-yl}heptanoate; PGG1

MetaCyc CPD-25999; ChEBI 133084

Formed in:
- 2 O2 + 8,11,14-Icosatrienoate => prostaglandin G1 (rxn52955)
Consumed in:
- 2 H+ + Donor-H2 + prostaglandin G1 <=> H2O + Sulfur-Acceptors + prostaglandin H1 (rxn52956)
- Donor-H2 + prostaglandin G1 <=> H2O + Acceptor + prostaglandin H1 (rxn59002)